rxrbb (ZFIN:ZDB-GENE-990415-242)
GO-CAM causal activity model. Organism: Danio rerio.

Annotated activities:
- rxrbb has DNA-binding transcription factor activity, RNA polymerase II-specific [direct assay: PMID 7565671]